Serotonin 1A Receptor Agonism leading to Anti-depressant Activity via K Channel Opening
Adverse outcome pathway 235, AOP-Wiki. Short name: Serotonin 1A Receptor Agonism to Anti-depressant Activity via K Channel

Abstract:
Serotonin receptors are well-understood GPCRs which trigger cellular signalling via G-proteins. The released G Proteins move to effectors in the cell to initiate their function. For the Gβγ, one of these is the K+ ion channel. The opening of the voltage-sensitive K+ channel allows K+ ions to flow out of the neuron, leading to a decrease in the concentration of K+ in the presynaptic neuron. An increase in the negative charge within the neuron is known as hyperpolarization. Hyperpolarization of a cell membrane inhibits action potentials by increasing the stimulus required to move the membrane potential to the action potential threshold. Serotonin 1A receptors are found in the brain explaining their link to emotional responses.
This putative AOP has been constructed using literature knowledge to provide qualitative information to link in silico predictions to adverse outcomes.

Events in order:
1. Molecular initiating event: Serotonin 1A Receptor Agonism [molecular level]
2. Key event: Release of G Proteins [cellular level]
3. Key event: Opening of G protein gated inward rectifying K channels [cellular level]
4. Key event: hyperpolarisation, neuron [cellular level]
5. Adverse outcome: Anti-depressant Activity [individual level]

Causal links:
- Serotonin 1A Receptor Agonism -> Release of G Proteins (adjacent, evidence high)
- Release of G Proteins -> Opening of G protein gated inward rectifying K channels (adjacent, evidence high)
- Opening of G protein gated inward rectifying K channels -> hyperpolarisation, neuron (adjacent, evidence high)
- hyperpolarisation, neuron -> Anti-depressant Activity (non-adjacent, evidence high)

Overall assessment:
Below direct quotes from literature sources provide evidence for each KE and KER.
Serotonin 1A receptor agonism leading to release of G proteins
“there are five known subtypes (of 5HT receptors), all of which are highly conserved and signal through pertussis toxin (PTX)-sensitive Gi/Go proteins” PR Albert 2001
“The 5-HT1 receptors couple to Gi/Go proteins to mediate a range of actions that include classic inhibitory and cell-specific pathways” PR Albert 2001
“The heptahelical, serotonin 1A receptor couples mainly to pertussis toxin (PTX)-sensitive G proteins, such as Gi and Go” T Adayev 2003
“5-HT 1A receptors are coupled to the Gi family of G proteins, which include pertussis toxin-sensitive Gi 1, Gi 2, Gi3 and Go, and pertussis toxin-insensitive Gz proteins” JG Hensler 2003
“The 5-HT 1A receptors activate G i /G o proteins” Z Chilmonczyk 2015
Release of G proteins leading to opening of G protein coupled inward rectifying K channel
“activation of 5HT 1A receptors leads to…activation of hyperpolarizing K channels” SO Ogren 2007
“A ubiquitous pathway is…Gβγ-induced opening of K+ channels…mainly in neuroendocrine cells” PR Albert 2001
“5-HT 1A receptors are coupled via pertussis toxin-sensitive G proteins to the inhibition of adenylyl cyclase, or to the opening of potassium channels” JG Hensler 2003
“In neurons, activation of the 5-HT 1A receptor activates G protein-coupled inwardly-rectifying potassium channels (GIRKs) in the hippocampus and in the DRN, an action that profoundly hyperpolarizes neurons and decreases firing” Z Chilmonczyk 2015
Opening of G protein coupled inward rectifying K channel leading to hyperpolarization of presynapse
“Stimulation of the 5-HT1A subtype has been shown to induce neuronal hyperpolarization, most likely mediated by activation of G-protein coupled K+ channels, and consequent inhibition of neuronal activity” E Lacivita 2008
“In the dorsal raphe 5-HT 1A receptor activation opens potassium channels and inhibits cell firing” JG Hensler 2003
“The activation of 5-HT 1A receptors increases potassium conductance, thus hyperpolarizing the neuronal membrane and reducing the firing rate of serotonergic and pyramidal neurons in the cortex and hippocampus” P Celada 2004
Hyperpolarization of presynapse leading to anti-depressant activity
“These agents (5-HT 1A Agonists) comprise a class of psychoactive agents with both anxiolytic and antidepressant effects” JG Hensler 2003
“It should also be noted that the 5-HT 1A receptor cooperates with other signal transduction systems (like the 5-HT 1B or 5-HT 2A/2B/2C receptors, the GABAergic and the glutaminergic systems), which also contribute to its antidepressant and/or anxiolytic activity” Z Chilmonczyk 2015
“The ability of 5-HT 1A receptors to activate GIRK-induced hyperpolarizing currents allows them to have a strong effect on neuronal firing and excitability, a physiological process that may be linked to 5-HT 1A receptor-regulated behaviors” Z Chilmonczyk 2015
“5-HT 1A receptors are deeply involved in the mechanism of action of antidepressant drugs” P Celada 2004
Neuronal Location
“5-HT1A receptors are deeply involved in the mechanism of action of antidepressant drugs. They occur in mammalian brain in 2 different populations: on 5-HT neurons of the midbrain raphe nuclei (autoreceptors) and on neurons postsynaptic to 5-HT nerve terminals, mainly in cortico-limbic areas. In both regions, 5-HT1A receptors have a somatodendritic location. The activation of 5-HT1A receptors increases potassium conductance, thus hyperpolarizing the neuronal membrane and reducing the firing rate of serotonergic and pyramidal neurons in the cortex and hippocampus” P Celada 2004

References:
Adayev T., Ray I., Sondhi R., Sobocki T., Banerjee P. (2003) Biochim. Biophys. Acta-Molecular Cell Res. 1640, 8.
Albert P.R., Tiberi M. (2001) Trends Endocrinol. Metab. 12, 453.
Celada P., Puig M.V., Amargós-Bosch M., Adell A., Artigas F. (2004) J. Psychiatry Neurosci. 29, 252.
Chilmonczyk Z., Bojarski A.J., Pilc, A., and Sylte, I. (2015) Int. J. Mol. Sci. 16, 18474.
Hensler J.G. (2003) Life Sci. 72, 1665.
Lacivita E., Leopoldo M., Berardi F., Perrone R. (2008) Curr. Top. Med. Chem. 8, 1024.
Ögren S.O., Razani H., Elvander-Tottie E., Kehr J. (2007) Physiol. Behav. 92, 172.